The Copper Resistance (CopD) Family (TC 9.B.62)

Transporter Classification Database family. Class 9: Incompletely Characterized Transport Systems; subclass 9.B: Putative transport proteins. Superfamily: Copper Resistance (CuR) Superfamily. 26 transport systems.

9.B.62.1.1  The PcoD copper resistance protein of 309 aas and 8 TMSs.
  Example: Gram-negative bacteriaPcoD of E. coli (S52256)
  Substrates: copper(2+)
  PMIDs: 8594334
  Pfam: PF05425

9.B.62.1.2  The CopD copper resistance protein of 310 aas and 8 TMSs.
  Example: Gram-negative bacteriaCopD of Pseudomonas syringae (P12377)
  Substrates: copper(2+)
  PMIDs: 3372485, 8449873
  Pfam: PF05425

9.B.62.1.3  CopD homologue of 296 aas and 8 TMSs
  Example: CopD of Roseomonas cervicalis [Proteobacteria]
  Substrates: copper(2+)

9.B.62.1.4  Uncharacterized membrane protein of 290 aas and 8 TMSs, YebZ.
  Example: YebZ of E. coli

9.B.62.1.5  Copper (Cu2+) resistance system, CopC (high affinity periplasmic Cu2+ binding protein of 122 aas)/CopD (membrane protein of 291 aas and 8 TMSs) (Wijekoon et al. 2015). May function with the periplasmic CopA protein and the outer membrane porin, CopB (see TC# 1.B.76.1.6).
  Example: CopCD of Pseudomonas fluorescens
  Substrates: copper(2+)

9.B.62.1.6  CopD or PcoD of 293 aas and 8 TMSs. Involved in copper resistance, probably due to copper efflux and plays a role in virulence (Williams et al. 2020).
  Example: PcoCD of Acinetobacter baumannii
  Substrates: copper cation

9.B.62.2.1  Copper resistance protein, CopC of 559 aas and 10 TMS in a 1 + 9 TMS arrangement.
  Example: CopC of Frankia sp. [Actinobacteria]
  Substrates: copper(2+)

9.B.62.2.2  Copper resistance protein CopCD of 551 aas and 9 TMSs
  Example: CopCD of Frankia symbiont subsp. Datisca glomerata [Actinobacteria]
  Substrates: copper(2+)

9.B.62.2.3  Copper resistance D domain protein, CopD of 410 aas and 9 TMSs; may function with the periplasmic CopC copper binding protein (Rehan et al. 2014).
  Example: CopCD of Frankia sp. strain EuI1c [Actinobacteria]
  Substrates: copper(2+)

9.B.62.2.4  CopCD of 659 aas and 8 TMSs.
  Example: CopCD of Natronomonas pharaonis [Euryarchaea]
  Substrates: copper(2+)

9.B.62.2.5  CopD homologue of 311 aas and 8 TMSs.
  Example: CopD of Acidiphilium multivorum [Proteobacteria]
  Substrates: copper(2+)

9.B.62.2.6  Uncharacterized protein of 157 aas and 4 TMSs.
  Example: UP of Tistrella mobilis [Proteobacteria]

9.B.62.3.1  Copper resistance protein, CopD of 736 aas and 16 TMSs in an apparent 8 + 8 TMS arrangement.
  Example: CopD of Frankia sp. [Actinobacteria]
  Substrates: copper(2+)

9.B.62.3.2  This protein has a cytochrome c oxidase caa3-type, assembly factor CtaG-related C-terminal protein domain (~475 - 725 aas) with an N-terminal CopD/PcoD copper sequestering domain (~150 - 375 aas). The protein is of 767 aas with 16 TMSs.
  Example: CtaG of Frankia sp. [Actinobacteria]
  Substrates: copper(2+)

9.B.62.3.3  Putative copper transporter of 249 aas.
  Example: Putative copper transporter of Deinococcus radiodurans [Deinococcus/Thermus]
  Substrates: copper(2+)

9.B.62.3.4  Putative copper transporter of 176 aas and 4 TMSs.
  Example: Putative copper transporter of Rhodococcus ruber [Actinobacteria]
  Substrates: copper(2+)

9.B.62.3.5  Uncharacterized protein of 223 aas and 5 TMSs
  Example: UP of Rhodopirellula baltica [Planctomycetes]

9.B.62.3.6  CopD of 321 aas and 9 TMSs.
  Example: CopD of Mycobacterium smegmatis [Actinobacteria]
  Substrates: copper(2+)

9.B.62.3.7  CopD of 270 aas and 7 TMSs.
  Example: copD of Tsukamurella paurometabola [Actinobacteria]
  Substrates: copper(2+)

9.B.62.3.8  Uncharacterized protein of 191 aas and 6 TMSs
  Example: UP of Sagittula stellata

9.B.62.3.9  CtiP of 701 aas and 16 TMSs. It has an N-terminal domain resembling the CopD-like copper importer of P. syringae and a cytochrome oxidase maturation protein C-terminal domain resembling CtrG of B. subtilis. This protein is required for the biogenesis of the actinobacterial cytochrome bc1-aa3 supercomplex (Morosov et al. 2018).
  Example: CtiP of Corynebacterium glutamicum

9.B.62.3.10  CopD/CopC pair of a putative copper transport system. CopD is of 673 aas and 16 putative TMSs; CopC is of 194 aas and 2 TMSs, N- and C-terminal. This system is very similar to that of TC# 9.B.62.3.9 (~50% identical).
  Example: CopD/CopC of Corynebacterium glutamicum

9.B.62.4.1  Uncharacterized protein of 303 aas and 7 TMSs
  Example: UP of Caldilinea aerophila [Chloroflexi]

9.B.62.5.1  Uncharacterized protein of 150 aas and 4 TMSs
  Example: UP of Hydrogenobacter thermophilus [Aquificae]

9.B.62.5.2  Uncharacterized protein of 183 aas and 4 TMSs.
  Example: UP of Komagataeibacter hansenii (Gluconacetobacter hansenii) [Proteobacteria]

9.B.62.5.3  Uncharacterized protein of 153 aas and 3 TMSs
  Example: UP of Halomicrobium mukohataei (Haloarcula mukohataei) [Euryarchaea]